# alpha-1-acid glycoprotein
KEGG ortholog K17308
Symbol: ORM, AGP

Functional classification
  KEGG Orthology (KO) > Brite Hierarchies > Protein families: signaling and cellular processes > Exosome
  Exosome > Exosomal proteins > Exosomal proteins of other cancer cells

Genes in model organisms
  Homo sapiens (human): ORM1, ORM2
  Mus musculus (house mouse): Orm1, Orm2, Orm3
  Rattus norvegicus (rat): Orm1
  Danio rerio (zebrafish): 795897

References
  Zsila F and Iwao Y. The drug binding site of human alpha1-acid glycoprotein: insight from induced circular dichroism and electronic absorption spectra. Biochim Biophys Acta 1770:797-809 (2007) PMID:17321687
